Galactose metabolism in Aliivibrio fischeri (strain ATCC 700601 / ES114) (Vibrio fischeri)

Class: Carbohydrate metabolism

Member: Galactokinase, gene galK (VF_A0355), UniProt Q5E0M1, EC 2.7.1.6
  alpha-D-galactose + ATP = alpha-D-galactose 1-phosphate + ADP + H(+) [RHEA:13553]
  Location: Cytoplasm
  Evidence for the pathway: by sequence model
